Reaction: L-Serine + Propanoyl-CoA <-> Coenzyme A + O-Propionyl-L-serine (SABIO-RK)

Escherichia coli: serine O-acetyltransferase (EC 2.3.1.30). Source: Serine acetyltransferase of Escherichia coli: substrate specificity and feedback control by cysteine (PMID 12940772).
  - L-Serine + Propanoyl-CoA => Coenzyme A + O-Propionyl-L-serine; rate law Sequential Bi Bi; pH 7.5, 25 °C; Kd(L-Serine) 0.003 M, unknown 4e+04 ± 0.032 s, Km(Propanoyl-CoA) 0.001 M, concentration(L-Serine) 0.00125 to 0.01 M, kcat 25 s^-1, unknown 1.25e-07 ± 2.3e-14 M^2 s, Kd(O-Propionyl-L-serine) 0.0004 M, concentration(unknown compound) 1.22e-08 M, Km(L-Serine) 0.0078 M, unknown(L-Serine) 300 ± 0.00015 M s, unknown(Propanoyl-CoA) 40 ± 2.5e-05 M s, concentration(Propanoyl-CoA) 0.00015 to 0.0013 M